MNXR170693: reaction in the MetaNetX namespace

Reaction: H(+) + ATP + AMP = 5'-triphosphoadenylyl-(2'->5')-adenosine + H2O
Mass and charge balanced.
Compounds:
- H(+) (MNXM1; mnx:PROTON), H, charge 1, SMILES [H+]
- ATP (MNXM3; chebi:30616), C10H12N5O13P3, charge -4, SMILES NC1=NC=NC2=C1N=CN2[C@@H]1O[C@H](COP(=O)([O-])OP(=O)([O-])OP(=O)([O-])[O-])[C@@H](O)[C@H]1O
- AMP (MNXM728294; chebi:456215), C10H12N5O7P, charge -2, SMILES NC1=NC=NC2=C1N=CN2[C@@H]1O[C@H](COP(=O)([O-])[O-])[C@@H](O)[C@H]1O
- 5'-triphosphoadenylyl-(2'->5')-adenosine (MNXM746155; chebi:140294), C20H23N10O19P4, charge -5, SMILES NC1=NC=NC2=C1N=CN2[C@@H]1O[C@H](COP(=O)([O-])O[C@@H]2[C@H](O)[C@@H](COP(=O)([O-])OP(=O)([O-])OP(=O)([O-])[O-])O[C@H]2N2C=NC3=C2N=CN=C3N)[C@@H](O)[C@H]1O
- H2O (WATER; mnx:WATER), H2O, charge 0, SMILES [H]O[H]

The same reaction in each source database:
- Rhea 56332: 5'-triphosphoadenylyl-(2'->5')-adenosine + H2O = AMP + ATP + H(+)
